MBNL2 (Homo sapiens): relations recorded in Comparative Toxicogenomics Database
This database curates links between chemicals and genes. Its gene-to-gene pairs are inferred by rule, often only because both genes are linked to the same chemical, so the cited papers may not show a direct effect.

MBNL2 has its expression controlled by ESR2 [PMID 19059307]; NOG [PMID 27188386]; TP73.
MBNL2 is affected by (-)-epigallocatechin 3-gallate [PMID 22079256]; 17alpha-ethynylestradiol [PMID 18936297, 23129252]; 2,2',4,4'-Tetrabromodiphenyl ether [PMID 19095052]; 2-methylcholine [PMID 21179406]; 4,4'-sulfonyldiphenol [PMID 31601247]; Arsenic [PMID 31135185, 32525701]; Arsenic Trioxide [PMID 22521957]; CGP 52608 [PMID 28238834]; Gold [PMID 25523186]; N(alpha)-methyl-L-tryptophan [PMID 31054353]; N,N,N',N'-tetrakis(2-pyridylmethyl)ethylenediamine [PMID 12756304]; S-(1,2-dichlorovinyl)-L-cysteine [PMID 35811015]; acrylamide [PMID 32763439]; aflatoxin B1 [PMID 27153756]; all-trans-retinoic acid [PMID 20488242, 21934132]; antimycin A [PMID 33512557]; aristolochic acid A [PMID 33212167]; benzo[a]pyrene [PMID 20064835, 22228805, 26238291, 27901495]; benzo[a]pyrene diol epoxide I [PMID 19150397, 20018196]; bisphenol A [PMID 21932408, 25181051, 25594700, 31601247, 33296240, 36232920]; clorgyline [PMID 19691856]; copper(II) sulfate [PMID 19549813]; crocidolite asbestos [PMID 25757056]; cyclosporin A [PMID 20106945, 21632981, 25562108]; dioxygen [PMID 20042640].
MBNL2 is affected by dorsomorphin [PMID 27188386]; doxorubicin [PMID 29803840]; entinostat [PMID 26272509, 27188386]; ethyl methanesulfonate [PMID 23649840]; fulvestrant [PMID 31601247]; geldanamycin [PMID 26705709]; ivermectin [PMID 32959892]; leflunomide [PMID 28988120]; lipopolysaccharide [PMID 35811015]; methyl methanesulfonate [PMID 23649840]; methylmercury chloride [PMID 28001369]; naphthoquinone [PMID 23811387]; nickel dichloride [PMID 17312168]; paracetamol [PMID 21420995]; perfluorononanoic acid [PMID 32588087]; phenylmercury acetate [PMID 26272509, 27188386]; potassium chromate [PMID 22079256]; quercetin [PMID 21632981]; raloxifene hydrochloride [PMID 19059307]; ribonucleotide; rigosertib [PMID 22351695]; rotenone [PMID 29955902]; sirolimus [PMID 21245298]; sodium arsenite [PMID 28595984, 34032870]; sunitinib [PMID 31533062].
MBNL2 is affected by tamoxifen [PMID 19059307]; tert-butyl hydroperoxide [PMID 15336504]; testosterone enanthate [PMID 17440010]; thapsigargin [PMID 29453283]; thimerosal [PMID 27188386]; torcetrapib [PMID 23228038]; trichostatin A [PMID 24935251, 26272509, 27188386, 28542535]; urethane [PMID 28818685]; valproic acid [PMID 24935251, 26272509, 27188386, 28001369]; zinc sulfate [PMID 12756304].
MBNL2 is in a complex with RORA.